Organism: Homo sapiens
Source: Ramilowski location, location

Members (251):
- ABCA2, ABCB9, ABCC1, ACP2, ACP3, ACP5, ACRV1, ADAMTSL4, ADRB2, AGA, AKR1B10, ALOX15B, ANK3, AOAH, AP3M1, AQP4, ARSA, ARSB, ARSD, ARSG, ASAH1, ATP13A2, ATP6V0C, ATP6V1A, ATP6V1B1, ATP6V1E1, BACE1, BID, BRI3, CALCRL, CAMLG, CANX, CD14, CD164, CD1D, CD1E, CD209, CD63, CD74, CEP131, CHID1, CHIT1, CHMP4A, CLCN7, CLN3, CLN5, CPQ, CSF3R, CST7, CTBS
- CTNS, CTSA, CTSB, CTSC, CTSD, CTSF, CTSG, CTSH, CTSK, CTSL, CTSO, CTSS, CTSV, CTSZ, CYBA, CYTH1, CYTH2, DAPK2, DNAJA1, DNASE2, DNASE2B, DOC2A, DPP7, DRAM1, DYNC1H1, EDNRB, ENTPD4, ENTPD7, EPPIN, EVA1A, F2RL1, FASLG, FCGRT, FKBP2, FNBP1, FUCA1, FUCA2, FYCO1, GAA, GALC, GALNS, GBA1, GGH, GIMAP5, GLA, GLB1, GM2A, GNS, GPR143, GUSB
- HAX1, HCK, HEXA, HEXB, HGSNAT, HLA-DMA, HLA-DMB, HLA-DOA, HLA-DOB, HLA-DRB1, HPSE, HYAL1, HYAL2, HYAL3, IAPP, IDS, IDUA, IFI30, IL4I1, ITM2C, IZUMO1, JKAMP, KTN1, LAMP1, LAMP2, LAMP3, LAMTOR2, LAMTOR4, LAMTOR5, LAPTM4B, LAPTM5, LDLR, LGMN, LIPA, LRBA, LYST, MAN2B1, MANBA, MARCHF1, MARCHF9, MBTPS1, MFSD8, MPO, MTOR, NAAA, NAGA, NAGLU, NAPA, NBEAL1, NBR1
- NCSTN, NEU1, NEU4, NPC1, NPC2, NR6A1, OCRL, OSTM1, PAQR8, PCSK9, PCYOX1, PDGFRB, PEBP4, PIP4P2, PLA2G15, PLA2G4E, PLBD2, PLEKHF1, PPT1, PPT2, PRCP, PRDX5, PRDX6, PRKD3, PRTN3, PSAP, RAB27A, RAB7A, RAB7B, RAMP2, RAMP3, RAP1A, RILP, RNASE2, RNASET2, RNF115, RPTOR, RRAGA, RRAGB, RRAGC, RRAGD, RUBCN, SCLT1, SCP2, SELE, SERPINA1, SGSH, SI, SIAE, SLC11A1
- SLC11A2, SLC15A1, SLC15A3, SLC17A5, SLC2A11, SLC36A1, SLC39A8, SMPD1, SNX16, SPACA1, SPACA3, SPACA4, SPAG11A, SPAG11B, SPAG16, SPAG8, SPESP1, SPHK1, SPINT2, SQSTM1, ST13, STX7, SYT2, SYT7, TIAL1, TLR7, TLR9, TMEM9, TMEM97, TNFAIP3, TOM1L1, TPP1, TRIM23, TRIP10, TSPAN1, TSSK6, UNC13D, UNC93B1, UVRAG, VAMP7, VMA22, VPS11, VPS16, VPS18, VPS33A, VPS39, VTI1B, WBP2NL, WDR48, ZNRF1
- ZNRF2

Category: lysosome